2-hydroxy-4-isopropenylcyclohexane-1-carboxyl-CoA hydro-lyase
KEGG reaction R06369

## Equation
Perillyl-CoA + H2O <=> 2-Hydroxy-4-isopropenylcyclohexane-1-carboxyl-CoA

## Compounds
H2O (C00001, H2O)
Perillyl-CoA (C11929, C31H48N7O17P3S)
2-Hydroxy-4-isopropenylcyclohexane-1-carboxyl-CoA (C11934, C31H50N7O18P3S)

## Substrate-product pairs
Perillyl-CoA / 2-Hydroxy-4-isopropenylcyclohexane-1-carboxyl-CoA (RC02034)

## Pathways
Limonene degradation (map00903)
Degradation of aromatic compounds (map01220)

## Enzymes
(EC 4.2.1.-)

## Comment
perillyl-CoA hydratase
